A drug

## Properties
  Formula: C15H10I4NO4. Na. xH2O

## Efficacy
  Antihyperlipidemic

## Targets
  NR1A (THR)

## Pathways of the targets
  Neuroactive ligand-receptor interaction (hsa04080)
  Thyroid hormone signaling pathway (hsa04919)

The drug described above: Dextrothyroxine sodium (USAN)
KEGG drug D03750
Also called: Choloxin (TN)

## Classification
  Anatomical Therapeutic Chemical (ATC) classification > C CARDIOVASCULAR SYSTEM > C10 LIPID MODIFYING AGENTS > C10A LIPID MODIFYING AGENTS, PLAIN > C10AX Other lipid modifying agents > C10AX01 Dextrothyroxine
  Target-based classification of drugs > Nuclear receptors > Thyroid hormone like receptors > Thyroid hormone receptor (THR) > NR1A (THR)

## Comment
  Dextrothyroxine is D-type isomer of Levothyroxine
  ATC code: C10AX01

## Cross-references
  CAS: 7054-08-2
  PubChem: 17397839
  LigandBox: D03750
  NIKKAJI: J2.210.675I
